Enzyme: CILK1 (ciliogenesis associated kinase 1)
Species: Homo sapiens
Database: iPTMnet

Substrates (phosphorylation sites) (2):
- CILK1 (ciliogenesis associated kinase 1): Y159 (SIGNOR); PMID 15988018
- RPTOR (regulatory associated protein of MTOR complex 1): T908 (SIGNOR); PMID 22356909
